MNXR161794: Phospholipid: diacylglycerol acyltransferase (18:1(9Z)/20:5(5Z,8Z,11Z,14Z,17Z)/20:5(5Z,8Z,11Z,14Z,17Z))

Reaction: 1,2-Diacyl-sn-glycerol(18:1(9Z)/20:5(5Z,8Z,11Z,14Z,17Z)) (MNXM1091549) + Phosphatidylcholine(22:6(4Z,7Z,10Z,13Z,16Z,19Z)/20:5(5Z,8Z,11Z,14Z,17Z)) (MNXM1093821) = 1-22:6(4Z,7Z,10Z,13Z,16Z,19Z)-2-lysophosphatidylcholine (MNXM1091655) + Triacylglycerol (18:1(9Z)/20:5(5Z,8Z,11Z,14Z,17Z)/20:5(5Z,8Z,11Z,14Z,17Z)) (MNXM1094218)
Not balanced or not checked.

The same reaction in each source database:
- BiGG PLDAGAT_OLE_EPA_EPA_PC_7_c (Phospholipid: diacylglycerol acyltransferase (18:1(9Z)/20:5(5Z,8Z,11Z,14Z,17Z)/20:5(5Z,8Z,11Z,14Z,17Z))): 1-22:6(4Z,7Z,10Z,13Z,16Z,19Z)-2-lysophosphatidylcholine + Triacylglycerol (18:1(9Z)/20:5(5Z,8Z,11Z,14Z,17Z)/20:5(5Z,8Z,11Z,14Z,17Z)) = 1,2-Diacyl-sn-glycerol(18:1(9Z)/20:5(5Z,8Z,11Z,14Z,17Z)) + Phosphatidylcholine(22:6(4Z,7Z,10Z,13Z,16Z,19Z)/20:5(5Z,8Z,11Z,14Z,17Z))
